microRNA: hsa-miR-5186
Species: Mus musculus
Database: miRTarBase
Content: experimentally tested microRNA to target interactions; genes are those of the organism named

Weak evidence from HITS-CLIP聽, PMID 24038734 (3):
Srsf1, Vmp1, Wars1
